chemokine
Organism: Homo sapiens
Source: Baccin2019, functional category of intercellular communication
Parent category: ligand

Members (31):
CCL1, CCL11, CCL13, CCL19, CCL2, CCL20, CCL21, CCL22, CCL23, CCL24, CCL25, CCL28, CCL3, CCL3L1, CCL4, CCL4L1, CCL7, CCL8, CXCL1, CXCL10, CXCL12, CXCL13, CXCL2, CXCL3, CXCL5, CXCL6, CXCL9, PF4, PF4V1, XCL1, XCL2